AIM24 (SGD:S000003841)
Organism: Saccharomyces cerevisiae S288C
Type: Gene Ontology causal activity model

Annotated activities:
- AIM24 has no recorded molecular function [no data found: GO_REF:0000015]
- AIM24 acts in inner mitochondrial membrane organization [mutant phenotype: PMID 24714493]
Other statements:
- AIM24 (located in mitochondrial inner membrane) [direct assay: PMID 24714493]
- AIM24 (located in mitochondrion) [high throughput direct assay: PMID 14562095]